EC 2.4.1.19: cyclomaltodextrin glucanotransferase (BRENDA) (part 13 of 18)
Reaction: Cyclizes part of a (1->4)-alpha-D-glucan chain by formation of a (1->4)-alpha-D-glucosidic bond

pH range:
- 3.5-9.5; Bacillus sp. (in: Bacteria) [Pongsawasdi 1988]
- 3.5-9.5 (ATCC 39612/Ha3-3-2); Bacillus sp. (in: Bacteria) [Nomoto 1986]
- 3.5-9.5 (C31); Niallia circulans [Pongsawasdi 1988]
- 4-10 (ATCC 21783); Niallia circulans [Nakamura 1976]
- 4-11 (activity range, about 60% of maximal activity at pH 4.5-9.0); Priestia megaterium [Pishtiyski 2008]
- 4-6; Thermococcus sp., Paenibacillus macerans, Thermoanaerobacter sp. [Tachibana 1999, Svensson 2009]
- 4-8.5; Paenibacillus macerans [Ivony 1983]
- 4-8.5 (IFO 3490); Paenibacillus macerans [Tonkova 1998]
- 4-8.5 (pH 4.0: about 65% of maximal activity, pH 8.5: about 65% of maximal activity, wild-type enzyme); Cytobacillus firmus [Lee 2003]
- 4-9 (enzyme immobilized on glyoxyl-agarose and free enzyme present similar pH/activities profiles, with two peaks at pH values of 5.5 and 7 and a minimum at pH 6.0-6.5 in both amylolytic and CGTase activities. Activities decrease after these two maximum values. The glyoxyl CGTase retains 30% of amylase activity at pH 4 and 50% at pH 9. The soluble enzyme retains 10% and 30%, respectively. In synthetic activities differences are not significant); Niallia circulans [Ferrarotti 2006]
- 4-9.5 (loss of cyclization activity above and below); Paenibacillus macerans [Li 2010b]
- 4.5-10 (activity range, about 20% of maximal activity at pH 4.5, and 40% at pH 10.0); Lysinibacillus sphaericus [Moriwaki 2009]
- 4.5-9.5 (No. 5 strain); Bacillus sp. (in: Bacteria) [Kitahata 1974]
- 5-10; Bacillus sp. (in: Bacteria), Alkalihalobacillus pseudalcaliphilus [Atanasova 2008, Atanasova 2011]
- 5-10 (ATCC 21783); Niallia circulans [Kato 1984]
- 5-10 (pH 5.0: about 70% of maximal activity, pH 10.0: about 50% of maximal activity); Anaerobranca gottschalkii [Thiemann 2004]
- 5-11; Bacillus sp. (in: Bacteria), Cytobacillus firmus [Jung 2007, Moriwaki 2007]
- 5-11 (more than 80% of maximum activity); Alkalihalobacillus pseudalcaliphilus [Kitayska 2011]
- 5-7 (more than 70% activity between pH 5.0 and 7.0); Geobacillus stearothermophilus [Tao 2020]
- 5-7 (most active); Geobacillus stearothermophilus [Sonnendecker 2019a]
- 5-7 (pH 5.0: about 25% of maximal activity, pH 7.0: about 60% of maximal activity, the enzyme does not show any activity at pH 4.0 and at pH 10.0); Bacillus sp. (in: Bacteria) [Sian 2004]
- 5-7 (pH 5.0: about 70% of maximal activity, pH 9.0: about 70% of maximal activity, native enzyme); Paenibacillus macerans [Kaulpiboon 2007]
- 5-8; Paenibacillus macerans, Bacillus sp. (in: Bacteria), Paenibacillus illinoisensis [Fujita 1990, Tonkova 1998, Doukyu 2003]
- 5-8 (AL-6, quite stable at 40°C for 3 h); Bacillus sp. (in: Bacteria) [Fujita 1990, Tonkova 1998]
- 5-8 (loss of more than 60% of activity above or below); Haloferax mediterranei [Bautista 2012]
- 5-8 (more than 50% activity between pH 5.0 and 8.0); Alkalihalobacillus lehensis [Elbaz 2015]
- 5-8 (pH 5.0: about 40% of maximal activity, pH 8.0: about 50% of maximal activity); Bacillus sp. (in: Bacteria) [Rahman 2006]
- 5-9; Paenibacillus illinoisensis [Doukyu 2003]
- 5-9 (more than 60% activity between pH 5.0 and 9.0); Paenibacillus illinoisensis [Lee 2013]
- 5-9 (pH 5.0: about 50% of maximal activity, pH 9.0: about 55% of maximal activity, native enzyme); Paenibacillus sp. [Kaulpiboon 2007]
- 5-9.5 (INMIA 3849); Salimicrobium halophilum [Tonkova 1998]
- 5.5-9; Paenibacillus pabuli [Jemli 2007]
- 6-10 (there is no enzyme activity at pH lower than 6.0, but gradually increases with pH and then, after reaching its maxima pH 9.0 enzyme activity declines at pH 10 and lastly is lost as pH reaches to 11.0); Bacillus sp. ND1 [Upadhyay 2019]
- 6-10.5; Thermoanaerobacter sp. [Amud 2008]
- 6-9 (strain 1011, wild-type and mutant enzymes retain 80% activity); Bacillus sp. (in: Bacteria) [Nakamura 1994]
- 7-11; Cytobacillus firmus [Gawande 1999]
- 8-10 (most active); Bacillus sp. G-825-6 [Sonnendecker 2019a]

Temperature optimum:
- pT16 shows broader optimum temperatures for both dextrinizing and cyclization activities; Paenibacillus sp. [Charoensakdi 2007]
- 110 °C (starch degrading); Thermococcus sp. [Tachibana 1999]
- 23 °C (assay at); Paenibacillus macerans [Yoon 2009]
- 30 °C; Bacillus ohbensis, Klebsiella pneumoniae, Thermococcus sp. [Tonkova 1998, Kelly 2009]
- 30 °C (assay at); Anaerobranca gottschalkii, Bacillus sp. (in: Bacteria) [Kelly 2009]
- 30 °C (strain BC8 enzyme); Niallia circulans [Kelly 2009]
- 30-37 °C; Weizmannia coagulans, Paenibacillus macerans [Abelyan 2002]
- 30-37 °C (strain BIO-3m); Niallia circulans [Abelyan 2002]
- 30-37 °C (strain BIO-9m); Bacillus licheniformis [Abelyan 2002]
- 35 °C; Niallia circulans, Anaerobranca gottschalkii [Tao 2019]
- 36 °C; Paenibacillus macerans [Han 2013b]
- 36 °C (optimum both for wild-type and mutant strains); Paenibacillus macerans [Han 2013a]
- 37 °C; Priestia megaterium, Bacillus cereus, Salimicrobium halophilum, Paenibacillus macerans, Bacillus sp. SK 13.002 [Tonkova 1998, Tao 2019]
- 37 °C (assay at); Thermoanaerobacter sp. [Fiedorowicz 2009]
- 37 °C (strain IFO3490); Paenibacillus macerans [Tonkova 1998]
- 37 °C (var. alkalophilus, ATCC 21783); Niallia circulans [Tonkova 1998]
- 38 °C (strain AL-6); Bacillus sp. (in: Bacteria) [Tonkova 1998]
- 40 °C; Bacillus cereus, Paenibacillus sp., Paenibacillus illinoisensis, Paenibacillus macerans [Tonkova 1998, Kaulpiboon 2010a, Lee 2013, Han 2017]
- 40 °C (amylolytic and alpha-cyclizing activity assay at); Niallia circulans [Costa 2009]
- 40 °C (assay at); Geobacillus stearothermophilus, Bacillus sp. (in: Bacteria), Paenibacillus macerans [Shibuya 2003, Go 2007, Li 2009a, Li 2010a, Li 2009b, Li 2009c]
- 40 °C (strain ATCC 8514); Paenibacillus macerans [Tonkova 1998]
- 40 °C (the yields of most products such as genistein monoglucoside, genistein diglucoside, and genistein triglucoside reach the highest levels at 40°C); Paenibacillus macerans [Han 2017]
- 40-50 °C (native enzyme); Paenibacillus sp. [Kaulpiboon 2007]
- 40-60 °C (assay at, dependent on assay method); Paenibacillus sp. [Charoensakdi 2007]
- 40-60 °C (immobilized enzyme); Paenibacillus macerans [Ivony 1983]
- 45 °C; Bacillus sp. (in: Bacteria), Niallia circulans, Paenibacillus sp. [Prema 1990, Akimaru 1991, Tonkova 1998, Tao 2019]
- 45 °C (ATCC 21783); Niallia circulans [Tonkova 1998]
- 45 °C (assay at); Priestia megaterium [Zhekova 2008]
- 45 °C (recombinant enzyme); Paenibacillus macerans [Li 2010b]
- 45-50 °C; Alkalihalobacillus alcalophilus, Salimicrobium halophilum [Abelyan 2002]
- 45-55 °C; Lederbergia lentus [Sabioni 1992]
- 50 °C; Bacillus sp. (in: Bacteria), Niallia circulans, Cytobacillus firmus, Alkalihalobacillus alcalophilus, Thermoanaerobacter sp., Bacillus sp. ND1, Alkalihalobacillus pseudalcaliphilus, Bacillus sp. Y112 [Nakamura 1976, Kato 1984, Akimaru 1991, Tonkova 1998, Jung 2007, Moriwaki 2007, Jaitak 2009, Tao 2019, Upadhyay 2019, Zhang 2017, Zhang 2018, Li 2020]
- 50 °C (ATCC 21783); Niallia circulans [Nakamura 1976, Kato 1984]
- 50 °C (INMIA A7/1, INMIA 1919); Bacillus sp. (in: Bacteria) [Tonkova 1998]
- 50 °C (assay at); Saccharomyces cerevisiae, Geobacillus stearothermophilus [Shim 2007, Zhao 2008]
- 50 °C (native enzyme); Paenibacillus macerans [Li 2010b]
- 50 °C (strain BC251 enzyme); Niallia circulans [Kelly 2009]
- 50-55 °C; Geobacillus stearothermophilus, Thermoactinomyces vulgaris, Bacillus sp. (in: Bacteria) [Abelyan 2002, Hirano 2005]
- 50-55 °C (strain B-4018); Niallia circulans [Abelyan 2002]
- 50-55 °C (strain B-4025); Bacillus licheniformis [Abelyan 2002]
- 55; Bacillus sp. Y112 [Chen 2017]
- 55 assay at; Alkalihalobacillus pseudalcaliphilus [Atanasova 2009]
- 55 °C; Paenibacillus macerans, Geobacillus stearothermophilus, Priestia megaterium, Bacillus sp. (in: Bacteria), Niallia circulans, Weizmannia coagulans, Bacillus ohbensis, Bacillus licheniformis, Salimicrobium halophilum, Salipaludibacillus agaradhaerens, Paenibacillus sp. JK-12, Paenibacillus sp. JB-13 [Kitahata 1974, Kato 1984, Fujita 1990, Akimaru 1991, Fujiwara 1992a, Fujiwara 1992b, Tonkova 1998, Abelyan 2002, Tsuchiyama 1991, Ibrahim 2012, Tao 2019]
- 55 °C (ATCC 21783, immobilized enzyme); Niallia circulans [Kato 1984]
- 55 °C (BIO-9m); Bacillus licheniformis [Abelyan 2002]
- 55 °C (IFO 3490); Paenibacillus macerans [Tonkova 1998]
- 55 °C (INMIA T6, INMIA T 42); Bacillus sp. (in: Bacteria) [Tonkova 1998]
- 55 °C (NO2, mutant enzymes); Geobacillus stearothermophilus [Fujiwara 1992a]
- 55 °C (No. 5 strain); Bacillus sp. (in: Bacteria) [Kitahata 1974]
- 55 °C (assay at); Bacillus sp. (in: Bacteria), Niallia circulans [Kuo 2009, Gaston 2009]
- 55 °C (beta-cyclizing activity assay at); Niallia circulans [Costa 2009]
- 55 °C (presence of 1.5 M NaCl); Haloferax mediterranei [Bautista 2012]
- 55 °C (recombinant enzyme, cgtM gene product); Paenibacillus macerans [Fujiwara 1992b]
- 55 °C (strain AL-6, starch dextrinizing); Bacillus sp. (in: Bacteria) [Fujita 1990]
- 55 °C (strain BIO-3); Niallia circulans [Abelyan 2002]
- 56 °C; Microbacterium terrae [Rajput 2016]
- 60 70 cross-linked enzyme crystals; Paenibacillus macerans [Kim 2003]
- 60 enzyme immobilized on alginate beads and soluble enzyme; Paenibacillus macerans [Arya 2006]
- 60 soluble enzyme; Paenibacillus macerans [Kim 2003]
- 60 xw-6-66; Paenibacillus sp. [Li 2017b]
- 60 °C; Paenibacillus macerans, Bacillus sp. (in: Bacteria), Niallia circulans, Geobacillus stearothermophilus, Bacillus ohbensis, Bacillus autolyticus, Priestia megaterium, Thermoanaerobacterium thermosulfurigenes, Thermoanaerobacter sp., Alkalihalobacillus pseudalcaliphilus, Alkalihalobacillus lehensis, Bacillus sp. N-227 [Stavn 1979, Ivony 1983, Pongsawasdi 1988, Fujita 1990, Akimaru 1991, Bovetto 1992a, Tomita 1993, Tonkova 1998, Lee 2002, Cao 2005, Sian 2004, Pishtiyski 2008, Kelly 2009, Kitayska 2011, Atanasova 2011, Elbaz 2015, Rostinawati 2015, Koo 2015, Wang 2017, Tao 2019, Xia 2017]
- 60 °C (ATCC 39612/Ha3-3-2, cyclodextrin forming activity); Bacillus sp. (in: Bacteria) [Nomoto 1986]
- 60 °C (ATCC 8514); Paenibacillus macerans [Tonkova 1998]
- 60 °C (C31); Niallia circulans [Pongsawasdi 1988]
- 60 °C (E 192); Niallia circulans [Bovetto 1992a]
- 60 °C (and a second lower optimum at 80°C); Bacillus sp. (in: Bacteria) [Rahman 2006]
- 60 °C (assay at); Bacillus sp. (in: Bacteria), Thermoanaerobacterium thermosulfurigenes, Niallia circulans, Cytobacillus firmus, Paenibacillus macerans, Thermoanaerobacter sp. [Atanasova 2008, Kelly 2008a, Kelly 2008b, Savergave 2008, Svensson 2009, Lo 2009]
- 60 °C (cyclization activity); Paenibacillus macerans [Qi 2004]
- 60 °C (immobilized enzyme); Thermoanaerobacter sp. [Amud 2008]
- 60 °C (in absence of Ca2+); Paenibacillus pabuli [Jemli 2007]
- 60 °C (mutant strain F191G); Geobacillus stearothermophilus [Lee 2002]
- 60 °C (native enzyme); Paenibacillus macerans [Kaulpiboon 2007]
- 60 °C (soluble enzyme); Niallia circulans [Ferrarotti 2006]
- 60 °C (strain AL-6, cyclodextrin forming); Bacillus sp. (in: Bacteria) [Fujita 1990, Tonkova 1998]
- 60-62 °C (INMIA 3849); Salimicrobium halophilum [Tonkova 1998]
- 60-65 °C; Geobacillus stearothermophilus, Alkalihalobacillus alcalophilus [Abelyan 2002]
- 60-65 °C (B-4025); Bacillus licheniformis [Abelyan 2002]
- 60-65 °C (strain B-4018); Niallia circulans [Abelyan 2002]
- 65; Niallia circulans [Vassileva 2007]
- 65 °C; Bacillus subtilis, Geobacillus stearothermophilus, Cytobacillus firmus, Paenibacillus illinoisensis, Anaerobranca gottschalkii, Paenibacillus campinasensis, uncultured Carboxydocella sp., Parageobacillus thermoglucosidasius [Akimaru 1991, Fujiwara 1992b, Gawande 1999, Doukyu 2003, Thiemann 2004, Alves-Prado 2007, Kelly 2009, Ara 2015, Jia 2018]
- 65 °C (cgt-1 gene product); Geobacillus stearothermophilus [Fujiwara 1992b]
- 65 °C (cyclization activity); Lysinibacillus sphaericus [Moriwaki 2009]
- 65 °C (enzyme immobilized on glyoxyl-agarose); Niallia circulans [Ferrarotti 2006]
- 65 °C (in presence of 10 mM Ca2+); Paenibacillus pabuli [Jemli 2007]
- 65 °C (strain NO2); Geobacillus stearothermophilus [Fujiwara 1992a]
- 70 °C; Geobacillus stearothermophilus, Weizmannia coagulans, Bacillus sp. (in: Bacteria) [Akimaru 1991, Tao 2020]
- 70 °C (ATCC 39612/Ha3-3-2, starch dextrinizing activity); Bacillus sp. (in: Bacteria) [Nomoto 1986]
- 70 °C (optimum for L-ascorbic acid-2-O-alpha-D-glucoside formation); Geobacillus stearothermophilus [Tanaka 1991]
- 70-75 °C; Paenibacillus campinasensis [Alves-Prado 2006]
- 75 °C; Geobacillus stearothermophilus, Alkalihalobacillus alcalophilus, Thermoactinomyces vulgaris [Abelyan 2002, Rashid 2002]
- 75 °C (at pH 6.0, free enzyme); Thermoanaerobacter sp. [Schoeffer 2013]
- 75 °C (mutant strain F251I); Geobacillus stearothermophilus [Lee 2002]
- 75 °C (recombinant enzyme in absence of Ca2+); Thermococcus kodakarensis [Rashid 2002]
- 80 °C; Geobacillus stearothermophilus, Thermococcus kodakarensis [Chung 1998, Rashid 2002]
- 80 °C (strain ET1); Geobacillus stearothermophilus [Lee 2002]
- 80-85 °C; Thermoanaerobacterium thermosulfurigenes [Tonkova 1998]
- 80-85 °C (maximal cyclization activity of soluble enzyme, substrate: dextrin); Thermoanaerobacter sp. [Tardioli 2006]
- 80-90 °C; Thermoanaerobacterium thermosulfurigenes [Tachibana 1999]
- 85 °C (at pH 6.0, glutaraldehyde-activated chitosan spheres-immobilized enzyme); Thermoanaerobacter sp. [Schoeffer 2013]
- 85-90 °C (in presence of Ca2+); Thermococcus kodakarensis [Rashid 2002]
- 90 95; Thermoanaerobacter sp. [Norman 1992]

References:
[Kitahata 1974] Kitahata, S.; Tsuyama, N.; Okada, S. Purification and some properties of cyclodextrin glycosyltransferase from a strain of Bacillus species (1974), Agric. Biol. Chem., 38, 387-393.
[Nakamura 1976] Nakamura, N.; Horikoshi, K. Purification and properties of neutral-cyclodextrin glycosyl-transferase of an alkalophilic Bacillus sp. (1976), Agric. Biol. Chem., 40, 1785-1791.
[Stavn 1979] Stavn, A.; Granum, P.E. Purification and physiocochemical properties of an extra-cellular cycloamylose (cyclodextrin) glucanotransferase from Bacillus macerans (1979), Carbohydr. Res., 75, 243-250.
[Ivony 1983] Ivony, K.; Szajani, B.; Seres, G. Immobilization of starch-degrading enzymes. I. A comparative study on soluble and immobilized cyclodextrin glycosyltransferase (1983), J. Appl. Biochem., 5, 158-164.
[Kato 1984] Kato, T.; Horikoshi, K. Immobilzed cyclomaltodextrin glucanotransferase of an alkalophilic Bacillus sp. No. 38-2 (1984), Biotechnol. Bioeng., 26, 595-598.
[Nomoto 1986] Nomoto, M.; Chen, C.C.; Sheu, D.C. Purification and characterization of cyclodextrin glucanotransferase from an alkalophilic bacterium of Taiwan (1986), Agric. Biol. Chem., 50, 2701-2707.
[Pongsawasdi 1988] Pongsawasdi, P.; Yagisawa, M. Purification and properties of cyclomaltodextrin glucanotransferase from Bacillus circulans (1988), Agric. Biol. Chem., 52, 1099-1103.
[Fujita 1990] Fujita, Y.; Tsubouchi, H.; Inagi, Y.; Tomita, K.; Ozaki, A.; Nakanishi, K. Purification and properties of cyclodextrin glycosyltransferase from Bacillus sp. AL-6 (1990), J. Ferment. Bioeng., 70, 150-154.
[Prema 1990] Prema, P.; Sreedharan V.P.; Raja, K.C.M.; Ramakrishna, S.V.in Studies on cyclodextrin glycosyltransferase production and characterization (1990), Min. Int. Symp. Cyclodextrins, 5th Ed. (Duchene, D. , ed. ) Sante, Paris Fr., , 46-49.
[Akimaru 1991] Akimaru, K.; Yagi, T.; Yamamoto, S. Purification and properties of Bacillus coagulans cyclomaltodextrin glucanotransferase (1991), J. Ferment. Bioeng., 71, 322-328.
[Tanaka 1991] Tanaka, M.; Muto, N.; Yamamoto, I. Characterization of Bacillus stearothermophilus cyclodextrin glucanotransferase in ascorbic acid 2-O-alpha-glucoside formation (1991), Biochim. Biophys. Acta, 1078, 127-132.
[Bovetto 1992a] Bovetto, L.J.; Backer, D.P.; Villette, J.R.; Sicard, P.J.; Bouquelet, S.J.L. Cyclomaltodextrin glucanotransferase from Bacillus circulans E 192. I. Purification and characterization of the enzyme (1992), Biotechnol. Appl. Biochem., 15, 48-58.
[Fujiwara 1992a] Fujiwara, S.; Kakihara, H.; Sakaguchi, K.; Imanaka, T. Analysis of mutations in cyclodextrin glucanotransferase from Bacillus stearothermophilus which affect cyclization characteristics and thermostability (1992), J. Bacteriol., 174, 7478-7481.
[Fujiwara 1992b] Fujiwara, S.; Kakihara, H.; Woo, K.B.; Lejeune, A.; Kanemoto, M.; Sakaguchi, K.; Imanaka, T. Cyclization characteristics of cyclodextrin glucanotransferase are conferred by the NH2-terminal region of the enzyme (1992), Appl. Environ. Microbiol., 58, 4016-4025.
[Norman 1992] Norman, B.E.; Joergensen, S.T. Thermoanaerobacter sp. CGTase. Its properties and application (1992), Denpun Kagaku, 39, 101-108.
[Sabioni 1992] Sabioni, J.G.; Park, Y.K. production and characterization of cyclodextrin glycosyltransferase from Bacillus lentus (1992), Starch Staerke, 44, 225-229.
[Tomita 1993] Tomita, K.; Kaneda, M.; Kawamura, K.; Nakanishi, K. Purification and properties of a cyclodextrin glucanotransferase from Bacillus autolyticus 11149 and selective formation of beta-cyclodextrin (1993), J. Ferment. Bioeng., 75, 89-92.
[Nakamura 1994] Nakamura, A.; Haga, K.; Yamane, K. Four aromatic residues in the active center of cyclodextrin glucanotransferase from alkalophilic Bacillus sp. 1011: effects of replacements on substrate binding and cyclization characteristics (1994), Biochemistry, 33, 9929-9936.
[Chung 1998] Chung, H.C.; Yoon, S.H.; Lee, M.J.; Kim, M.J.; Kweon, K.S.; Lee, I.W.; Kim, J.W.; Oh, B.H.; Lee, H.S.; Spiridonova, V.A.; Park, K.H. Characterization of a thermostable cyclodextrin glucanotransferase isolated from Bacillus stearothermophilus ET1 (1998), J. Agric. Food Chem., 46, 952-959.
[Tonkova 1998] Tonkova, A. Bacterial cyclodextrin glucanotransferase (1998), Enzyme Microb. Technol., 22, 678-686.
[Gawande 1999] Gawande, B.N.; Goel, A.; Patkar, A.Y.; Nene, S.N. Purification and properties of a novel raw starch degrading cyclomaltodextrin glucanotransferase from Bacillus firmus (1999), Appl. Microbiol. Biotechnol., 51, 504-509.
[Tachibana 1999] Tachibana, Y.; Kuramura, A.; Shirasaka, N.; Suzuki, Y.; Yamamoto, T.; Fujiwara, S.; Takagi, M.; Imanaka, T. Purification and characterization of an extremely thermostable cyclomaltodextrin glucanotransferase from a newly isolated hyperthermophilic archaeon, a Thermococcus sp (1999), Appl. Environ. Microbiol., 65, 1991-1997.
[Abelyan 2002] Abelyan, V.A.; Balayan, A.M.; Manukyan, L.S.; Afyan, K.B.; Meliksetyan, V.S.; Andreasyan, N.A.; Markosyan, A.A. Characteristics of cyclodextrin production using cyclodextrin glucanotransferases from various groups of microorganisms (2002), Appl. Biochem. Microbiol., 38, 616-624.
[Lee 2002] Lee, S.H.; Kim, Y.W.; Lee, S.; Auh, J.H.; Yoo, S.S.; Kim, T.J.; Kim, J.W.; Kim, S.T.; Rho, H.J.; Choi, J.H.; Kim, Y.B.; Park, K.H. Modulation of cyclizing activity and thermostability of cyclodextrin glucanotransferase and its application as an antistaling enzyme (2002), J. Agric. Food Chem., 50, 1411-1415.
[Rashid 2002] Rashid, N.; Cornista, J.; Ezaki, S.; Fukui, T.; Atomi, H.; Imanaka, T. Characterization of an archaeal cyclodextrin glucanotransferase with a novel C-terminal domain (2002), J. Bacteriol., 184, 777-784.
[Doukyu 2003] Doukyu, N.; Kuwahara, H.; Aono, R. Isolation of Paenibacillus illinoisensis that produces cyclodextrin glucanotransferase resistant to organic solvents (2003), Biosci. Biotechnol. Biochem., 67, 334-340.
[Hirano 2005] Hirano, K.; Ishihara, T.; Ogasawara, S.; Maeda, H.; Abe, K.; Nakajima, T.; Yamagata, Y. Molecular cloning and characterization of a novel gamma-CGTase from alkalophilic Bacillus sp. (2005), Appl. Microbiol. Biotechnol., 70, 193-201.
[Thiemann 2004] Thiemann, V.; Donges, C.; Prowe, S.G.; Sterner, R.; Antranikian, G. Characterisation of a thermoalkali-stable cyclodextrin glycosyltransferase from the anaerobic thermoalkaliphilic bacterium Anaerobranca gottschalkii (2004), Arch. Microbiol., 182, 226-235.
[Cao 2005] Cao, X.; Jin, Z.; Wang, X.; Chen, F. A novel cyclodextrin glycosyltransferase from an alkalophilic Bacillus species: purification and characterization (2005), Food Res. Int., 38, 309-314.
[Tsuchiyama 1991] Tsuchiyama, Y.; Yamamoto, K.; Asou, T.; Okabe, M.; Yagi, Y.; Okamoto, R. A novel process of cyclodextrin production by use of specific adsorbents. Part I. Screening of specific adsorbents (1991), J. Ferment. Bioeng., 71, 407-412.
[Lee 2003] Lee, K.W.; Shin, H.D.; Lee, Y.H. Catalytic function and affinity purification of site-directed mutant beta-cyclodextrin glucanotransferase from alkalophilic Bacillus firmus var. alkalophilus (2003), J. Mol. Catal. B, 26, 157-165.
[Kim 2003] Kim, W.; Chae, H.; Park, C.; Lee, K. Stability and activity of crosslinking enzyme crystals of cyclodextrin glucanotransferase isolated from Bacillus macerans (2003), J. Mol. Catal. B, 26, 287-292.
[Sian 2004] Sian, H.K.; Said, M.; Hassan, O.; Kamaruddin, K.; Ismail, A.F.; Rahman, R.A.; Mahmood, N.A.N.; Illias, R.M. Purification and characterization of cyclodextrin glucanotransferase from alkalophilic Bacillus sp. G1 (2004), Proc. Biochem., 40, 1101-1111.
[Qi 2004] Qi, Q.; She, X.; Endo, T.; Zimmermann, W. Effect of the reaction temperature on the transglycosylation reactions catalyzed by the cyclodextrin glucanotransferase from Bacillus macerans for the synthesis of large-ring cyclodextrins (2004), Tetrahedron, 60, 799-806.
[Shibuya 2003] Shibuya, T.; Aga, H.; Watanabe, H.; Sonoda, T.; Kubota, M.; Fukuda, S.; Kurimoto, M.; Tsujisaka, Y. Transglycosylation of glycosyl residues to cyclic tetrasaccharide by Bacillus stearothermophilus cyclomaltodextrin glucanotransferase using cyclomaltodextrin as the glycosyl donor (2003), Biosci. Biotechnol. Biochem., 67, 1094-1100.
[Alves-Prado 2006] Alves-Prado, H.F.; Gomes, E.; Da Silva, R. Evaluation of solid and submerged fermentations for the production of cyclodextrin glycosyltransferase by Paenibacillus campinasensis H69-3 and characterization of crude enzyme (2006), Appl. Biochem. Biotechnol., 129-132, 234-246.
[Ferrarotti 2006] Ferrarotti, S.A.; Bolivar, J.M.; Mateo, C.; Wilson, L.; Guisan, J.M.; Fernandez-Lafuente, R. Immobilization and stabilization of a cyclodextrin glycosyltransferase by covalent attachment on highly activated glyoxyl-agarose supports (2006), Biotechnol. Prog., 22, 1140-1145.
[Tardioli 2006] Tardioli, P.W.; Zanin, G.M.; de Moraes, F.F. Characterization of Thermoanaerobacter cyclomaltodextrin glucanotransferase immobilized on glyoxyl-agarose (2006), Enzyme Microb. Technol., 39, 1270-1278.
[Arya 2006] Arya, S.K.; Srivastava, S.K. Kinetics of immobilized cyclodextrin gluconotransferase produced by Bacillus macerans ATCC 8244 (2006), Enzyme Microb. Technol., 39, 507-510.
[Rahman 2006] Rahman, K.; Illias, R.M.; Hassan, O.; Mahmood, N.A.; Rashid, N.A. Molecular cloning of a cyclodextrin glucanotransferase gene from alkalophilic Bacillus sp. TS1-1 and characterization of the recombinant enzyme (2006), Enzyme Microb. Technol., 39, 74-84.
[Kaulpiboon 2007] Kaulpiboon, J.; Pongsawasdi, P.; Zimmermann, W. Molecular imprinting of cyclodextrin glycosyltransferases from Paenibacillus sp. A11 and Bacillus macerans with gamma-cyclodextrin (2007), FEBS J., 274, 1001-1010.
[Vassileva 2007] Vassileva, A.; Atanasova, N.; Ivanova, V.; Dhulster, P.; Tonkova, A. Characterisation of cyclodextrin glucanotransferase from Bacillus circulans ATCC 21783 in terms of cyclodextrin production (2007), Ann. Microbiol., 57, 609-615.
[Alves-Prado 2007] Alves-Prado, H.F.; Gomes, E.; da Silva, R. Purification and characterization of a cyclomaltodextrin glucanotransferase from Paenibacillus campinasensis strain H69-3 (2007), Appl. Biochem. Biotechnol., 137-140, 41-55.
[Pishtiyski 2008] Pishtiyski, I.; Popova, V.; Zhekova, B. Characterization of cyclodextrin glucanotransferase produced by Bacillus megaterium (2008), Appl. Biochem. Biotechnol., 144, 263-272.
[Amud 2008] Amud, A.E.; da Silva, G.R.; Tardioli, P.W.; Soares, C.M.; Moraes, F.F.; Zanin, G.M. Methods and supports for immobilization and stabilization of cyclomaltodextrin glucanotransferase from Thermoanaerobacter (2008), Appl. Biochem. Biotechnol., 146, 189-201.
[Atanasova 2008] Atanasova, N.; Petrova, P.; Ivanova, V.; Yankov, D.; Vassileva, A.; Tonkova, A. Isolation of novel alkaliphilic Bacillus strains for cyclodextrin glucanotransferase production (2008), Appl. Biochem. Biotechnol., 149, 155-167.
[Jemli 2007] Jemli, S.; Ben Messaoud, E.; Ayadi-Zouari, D.; Naili, B.; Khemakhem, B.; Bejar, S. A beta-cyclodextrin glycosyltransferase from a newly isolated Paenibacillus pabuli US132 strain: purification, properties and potential use in bread-making (2007), Biochem. Eng. J., 34, 44-50.
[Kelly 2008a] Kelly, R.M.; Leemhuis, H.; Rozeboom, H.J.; van Oosterwijk, N.; Dijkstra, B.W.; Dijkhuizen, L. Elimination of competing hydrolysis and coupling side reactions of a cyclodextrin glucanotransferase by directed evolution (2008), Biochem. J., 413, 517-525.
[Jung 2007] Jung, S.; Kim, T.; Lee, K.; Lee, Y. Catalytic properties of beta -cyclodextrin glucanotransferase from alkalophilic Bacillus sp. BL-12 and intermolecular transglycosylation of stevioside (2007), Biotechnol. Bioprocess Eng., 12, 207-212.
[Shim 2007] Shim, J.H.; Seo, N.S.; Roh, S.A.; Kim, J.W.; Cha, H.; Park, K.H. Improved bread-baking process using Saccharomyces cerevisiae displayed with engineered cyclodextrin glucanotransferase (2007), J. Agric. Food Chem., 55, 4735-4740.
[Charoensakdi 2007] Charoensakdi, R.; Murakami, S.; Aoki, K.; Rimphanitchayakit, V.; Limpaseni, T. Cloning and expression of cyclodextrin glycosyltransferase gene from Paenibacillus sp. T16 isolated from hot spring soil in northern Thailand (2007), J. Biochem. Mol. Biol., 40, 333-340.
[Kelly 2008b] Kelly, R.M.; Leemhuis, H.; Gaetjen, L.; Dijkhuizen, L. Evolution toward small molecule inhibitor resistance affects native enzyme function and stability, generating acarbose-insensitive cyclodextrin glucanotransferase variants (2008), J. Biol. Chem., 283, 10727-10734.
[Go 2007] Go, Y.H.; Kim, T.K.; Lee, K.W.; Lee, Y.H. Functional characteristics of cyclodextrin glucanotransferase from alkalophilic Bacillus sp. BL-31 highly specific for intermolecular transglycosylation of bioflavonoids (2007), J. Microbiol. Biotechnol., 17, 1550-1553.
[Moriwaki 2007] Moriwaki, C.; Costa, G.L.; Pazzetto, R.; Zanin, G.M.; Moraes, F.F.; Portilho, M.; Matioli, G. Production and characterization of a new cyclodextrin glycosyltransferase from Bacillus firmus isolated from Brazilian soil (2007), Process Biochem., 42, 1384-1390.
[Li 2009a] Li, Z.; Zhang, J.; Wang, M.; Gu, Z.; Du, G.; Li, J.; Wu, J.; Chen, J. Mutations at subsite -3 in cyclodextrin glycosyltransferase from Paenibacillus macerans enhancing alpha-cyclodextrin specificity (2009), Appl. Microbiol. Biotechnol., 83, 483-490.
[Kelly 2009] Kelly, R.M.; Dijkhuizen, L.; Leemhuis, H. The evolution of cyclodextrin glucanotransferase product specificity (2009), Appl. Microbiol. Biotechnol., 84, 119-133.
[Li 2010a] Li, Z.; Gu, Z.; Wang, M.; Du, G.; Wu, J.; Chen, J. Delayed supplementation of glycine enhances extracellular secretion of the recombinant alpha-cyclodextrin glycosyltransferase in Escherichia coli (2010), Appl. Microbiol. Biotechnol., 85, 553-561.
[Savergave 2008] Savergave, L.; Dhule, S.; Jogdand, V.; Nene, S.; Gadre, R. Production and single step purification of cyclodextrin glycosyltransferase from alkalophilic Bacillus firmus by ion exchange chromatography (2008), Biochem. Eng. J., 39, 510-515.
[Atanasova 2009] Atanasova, N.; Kitayska, T.; Yankov, D.; Safarikova, M.; Tonkova, A. Cyclodextrin glucanotransferase production by cell biocatalysts of alkaliphilic bacilli (2009), Biochem. Eng. J., 46, 278-285.
[Moriwaki 2009] Moriwaki, C.; Ferreira, L.; Rodella, J.; Matioli, G. A novel cyclodextrin glycosyltransferase from Bacillus sphaericus strain 41: production, characterization and catalytic properties (2009), Biochem. Eng. J., 48, 124-131.
[Zhao 2008] Zhao, H.; Naito, H.; Ueda, Y.; Okada, K.; Sadagane, K.; Izumi, M.; Nakajima, S.; Baba, N. Cyclomaltodextrin glucanotransferase-catalyzed transglycosylation from dextrin to alkanol maltosides (2008), Biosci. Biotechnol. Biochem., 72, 3006-3010.
[Svensson 2009] Svensson, D.; Ulvenlund, S.; Adlercreutz, P. Efficient synthesis of a long carbohydrate chain alkyl glycoside catalyzed by cyclodextrin glycosyltransferase (CGTase) (2009), Biotechnol. Bioeng., 104, 854-861.
[Jaitak 2009] Jaitak, V.; Kaul, V.K.; Bandna, V.K.; Kumar, N.; Singh, B.; Savergave, L.S.; Jogdand, V.V.; Nene, S. Simple and efficient enzymatic transglycosylation of stevioside by beta-cyclodextrin glucanotransferase from Bacillus firmus (2009), Biotechnol. Lett., 31, 1415-1420.
[Kuo 2009] Kuo, C.C.; Lin, C.A.; Chen, J.Y.; Lin, M.T.; Duan, K.J. Production of cyclodextrin glucanotransferase from an alkalophilic Bacillus sp. by pH-stat fed-batch fermentation (2009), Biotechnol. Lett., 31, 1723-1727.
[Fiedorowicz 2009] Fiedorowicz, M.; Khachatryan, G.; Konieczna-Molenda, A.; Tomasik, P. Formation of cyclodextrins with cyclodextrin glucosyltransferase stimulated with polarized light (2009), Biotechnol. Prog., 25, 147-150.
[Lo 2009] Lo, P.; Tan, C.; Hassan, O.; Ahmad, A.; Mahadi, N.; Illias, R. Improvement of excretory overexpression for Bacillus sp. G1 cyclodextrin glucanotransferase (CGTase) in recombinant Escherichia coli through medium optimization (2009), Biotechnology, 8, 184-193.
[Yoon 2009] Yoon, S.H.; Bruce Fulton, D.; Robyt, J.F. Synthesis of dopamine and L-DOPA-alpha-glycosides by reaction with cyclomaltohexaose catalyzed by cyclomaltodextrin glucanyltransferase (2009), Carbohydr. Res., 344, 2349-2356.
[Costa 2009] Costa, H.; del Canto, S.; Ferrarotti, S.; de Jimenez Bonino, M.B. Structure-function relationship in cyclodextrin glycosyltransferase from Bacillus circulans DF 9R (2009), Carbohydr. Res., 344, 74-79.
[Gaston 2009] Gaston, J.; Szerman, N.; Costa, H.; Krymkiewicz, N.; Ferrarotti, S. Cyclodextrin glycosyltransferase from Bacillus circulans DF 9R: activity and kinetic studies (2009), Enzyme Microb. Technol., 45, 36-41.
[Zhekova 2008] Zhekova, B.; Pishtiyski, I.; Stanchev, V. Investigation on cyclodextrin production with cyclodextrin glucanotransferase from Bacillus megaterium (2008), Food Technol. Biotechnol., 46, 328-334.
[Li 2009b] Li, Z.F.; Li, B.; Liu, Z.G.; Wang, M.; Gu, Z.B.; Du, G.C.; Wu, J.; Chen, J. Calcium leads to further increase in glycine-enhanced extracellular secretion of recombinant alpha-cyclodextrin glycosyltransferase in Escherichia coli (2009), J. Agric. Food Chem., 57, 6231-6237.
[Li 2009c] Li, Z.F.; Zhang, J.Y.; Sun, Q.; Wang, M.; Gu, Z.B.; Du, G.C.; Wu, J.; Chen, J. Mutations of lysine 47 in cyclodextrin glycosyltransferase from Paenibacillus macerans enhance beta-cyclodextrin specificity (2009), J. Agric. Food Chem., 57, 8386-8391.
[Kaulpiboon 2010a] Kaulpiboon, J.; Pongsawasdi, P.; Zimmermann, W. Altered product specificity of a cyclodextrin glycosyltransferase by molecular imprinting with cyclomaltododecaose (2010), J. Mol. Recognit., 23, 480-485.
[Kitayska 2011] Kitayska, T.; Petrova, P.; Ivanova, V.; Tonkova, A.I. Purification and properties of a new thermostable cyclodextrin glucanotransferase from Bacillus pseudalcaliphilus 8SB (2011), Appl. Biochem. Biotechnol., 165, 1285-1295.
[Han 2013a] Han, R.; Liu, L.; Shin, H.D.; Chen, R.R.; Du, G.; Chen, J. Site-saturation engineering of lysine 47 in cyclodextrin glycosyltransferase from Paenibacillus macerans to enhance substrate specificity towards maltodextrin for enzymatic synthesis of 2-O-D-glucopyranosyl-L-ascorbic acid (AA-2G) (2013), Appl. Microbiol. Biotechnol., 97, 5851-5860.
[Li 2010b] Li, Z.; Li, B.; Gu, Z.; Du, G.; Wu, J.; Chen, J. Extracellular expression and biochemical characterization of alpha-cyclodextrin glycosyltransferase from Paenibacillus macerans (2010), Carbohydr. Res., 345, 886-892.
[Bautista 2012] Bautista, V.; Esclapez, J.; Perez-Pomares, F.; Martinez-Espinosa, R.M.; Camacho, M.; Bonete, M.J. Cyclodextrin glycosyltransferase: a key enzyme in the assimilation of starch by the halophilic archaeon Haloferax mediterranei (2012), Extremophiles, 16, 147-159.
[Ibrahim 2012] Ibrahim, A.S.; Al-Salamah, A.A.; El-Tayeb, M.A.; El-Badawi, Y.B.; Antranikian, G. A novel cyclodextrin glycosyltransferase from alkaliphilic Amphibacillus sp. NPST-10: purification and properties (2012), Int. J. Mol. Sci., 13, 10505-10522.
[Atanasova 2011] Atanasova, N.; Kitayska, T.; Bojadjieva, I.; Yankov, D.; Tonkova, A. A novel cyclodextrin glucanotransferase from alkaliphilic Bacillus pseudalcaliphilus 20RF: purification and properties (2011), Process Biochem., 46, 116-122.
[Han 2013b] Han, R.; Liu, L.; Shin, H.; Chen, R.; Li, J.; Du, G.; Chen, J. Systems engineering of tyrosine 195, tyrosine 260, and glutamine 265 in cyclodextrin glycosyltransferase from Paenibacillus macerans to enhance maltodextrin specificity for 2-O-D-glucopyranosyl-L-ascorbic acid synthesis (2013), Appl. Environ. Microbiol., 79, 672-677.
[Elbaz 2015] Elbaz, A.F.; Sobhi, A.; ElMekawy, A. Purification and characterization of cyclodextrin beta-glucanotransferase from novel alkalophilic bacilli (2015), Bioprocess Biosyst. Eng., 38, 767-776.
[Rostinawati 2015] Rostinawati, T.; Riani, C.; Elfahmi, E.; Sumirtapura, Y.; Retnoningrum, D. Y93F substitution of cyclodextrin glucanotransferase from Bacillus sp. A2-5a and its enzyme characterization (2015), Biotechnology, 14, 181-187.
[Schoeffer 2013] Schoeffer, J.d.a..N.; Klein, M.P.; Rodrigues, R.C.; Hertz, P.F. Continuous production of beta-cyclodextrin from starch by highly stable cyclodextrin glycosyltransferase immobilized on chitosan (2013), Carbohydr. Polym., 98, 1311-1316.
[Ara 2015] Ara, K.Z.; Lundemo, P.; Fridjonsson, O.H.; Hreggvidsson, G.O.; Adlercreutz, P.; Karlsson, E.N. A CGTase with high coupling activity using gamma-cyclodextrin isolated from a novel strain clustering under the genus Carboxydocella (2015), Glycobiology, 25, 514-523.
[Koo 2015] Koo, Y.; Lee, H.; Jeon, H.; Choi, H.; Choung, W.; Shim, J. Development and characterization of cyclodextrin glucanotransferase as a maltoheptaose-producing enzyme using site-directed mutagenesis (2015), Protein Eng. Des. Sel., 28, 531-537.
[Lee 2013] Lee, Y.; Zhou, Y.; Park, D.; Chang, J.; Choi, Y. beta-Cyclodextrin production by the cyclodextrin glucanotransferase from Paenibacillus illinoisensis ZY-08: Cloning, purification, and properties (2013), World J. Microbiol. Biotechnol., 29, 865-873.
[Wang 2017] Wang, H.; Zhou, W.; Li, H.; Rie, B.; Piao, C. Improved activity of beta-cyclodextrin glycosyltransferase from Bacillus sp. N-227 via mutagenesis of the conserved residues (2017), 3 Biotech, 7, 149 .
[Tao 2020] Tao, X.; Su, L.; Wang, L.; Chen, X.; Wu, J. Improved production of cyclodextrin glycosyltransferase from Bacillus stearothermophilus NO2 in Escherichia coli via directed evolution (2020), Appl. Microbiol. Biotechnol., 104, 173-185 .
[Rajput 2016] Rajput, K.N.; Patel, K.C.; Trivedi, U.B. beta-Cyclodextrin production by cyclodextrin glucanotransferase from an alkaliphile Microbacterium terrae KNR 9 using different starch substrates (2016), Biotechnol. Res. Int., 2016, 2034359 .
[Tao 2019] Tao, X.; Su, L.; Wu, J. Current studies on the enzymatic preparation 2-O-alpha-D-glucopyranosyl-L-ascorbic acid with cyclodextrin glycosyltransferase (2019), Crit. Rev. Biotechnol., 39, 249-257 .
[Sonnendecker 2019a] Sonnendecker, C.; Zimmermann, W. Domain shuffling of cyclodextrin glucanotransferases for tailored product specificity and thermal stability (2019), FEBS Open Bio, 9, 384-395 .
[Xia 2017] Xia, L.; Bai, Y.; Mu, W.; Wang, J.; Xu, X.; Jin, Z. Efficient synthesis of glucosyl-beta-cyclodextrin from maltodextrins by combined action of cyclodextrin glucosyltransferase and amyloglucosidase (2017), J. Agric. Food Chem., 65, 6023-6029 .
[Upadhyay 2019] Upadhyay, D.; Sharma, S.; Shrivastava, D.; Kulshreshtha, N.M. Production and characterization of beta-cyclodextrin glucanotransferase from Bacillus sp. ND1 (2019), J. Basic Microbiol., 59, 192-205 .
[Chen 2017] Chen, X.; Huang, L.; Sun, J.; Liu, J.; Wang, W.; Sun, M.; Hao, J. Production and characterization of a new alpha-cyclodextrin glycosyltransferase from a marine strain of Bacillus sp. Y112 (2017), J. Biobased Mat. Bioenergy, 11, 236-241 .
[Zhang 2017] Zhang, J.; Zhang, Y.; Li, M. High-level secretion and characterization of cyclodextrin glycosyltransferase in recombinant Komagataella phaffii (2017), J. Biotechnol., 259, 126-134 .
[Han 2017] Han, R.; Ge, B.; Jiang, M.; Xu, G.; Dong, J.; Ni, Y. High production of genistein diglucoside derivative using cyclodextrin glycosyltransferase from Paenibacillus macerans (2017), J. Ind. Microbiol. Biotechnol., 44, 1343-1354 .
[Zhang 2018] Zhang, J.; Li, M.; Zhang, Y. Enhancing the thermostability of recombinant cyclodextrin glucanotransferase via optimized stabilizer (2018), Process Biochem., 67, 64-70 .
[Li 2020] Li, X.; Sun, J.; Wang, W.; Guo, J.; Song, K.; Hao, J. Site-saturation mutagenesis of proline 176 in cyclodextrin glucosyltransferase from Bacillus sp. Y112 effects product specificity and enzymatic properties (2020), Process Biochem., 94, 180-189 .
[Li 2017b] Li, Y.; Wei, L.; Zhu, Z.; Li, S.; Wang, J.; Xin, Q.; Wang, H.; Lu, F.; Qin, H. Rational design to change product specificities and thermostability of cyclodextrin glycosyltransferase from Paenibacillus sp. (2017), RSC Adv., 7, 13726-13732 .
[Jia 2018] Jia, X.; Ye, X.; Chen, J.; Lin, X.; Vasseur, L.; You, M. Purification and biochemical characterization of a cyclodextrin glycosyltransferase from Geobacillus thermoglucosidans CHB1 (2018), Starch Staerke, 70, 1700016 .